Reaction: isethionate:ferricytochrome-c oxidoreductase
KEGG reaction R06981

Equation
2-Hydroxyethanesulfonate + 2 Ferricytochrome c <=> Sulfoacetaldehyde + 2 Ferrocytochrome c + 2 H+

Compounds
  H+ (C00080, H)
  Ferricytochrome c (C00125, C42H44FeN8O8S2R4)
  Ferrocytochrome c (C00126, C42H44FeN8O8S2R4)
  Sulfoacetaldehyde (C00593, C2H4O4S)
  2-Hydroxyethanesulfonate (C05123, C2H6O4S)

Substrate-product pairs
  Ferricytochrome c / Ferrocytochrome c (RC00016)
  Sulfoacetaldehyde / 2-Hydroxyethanesulfonate (RC00087)

Pathways
  Taurine and hypotaurine metabolism (map00430)

Enzymes
  (EC 1.1.2.-)
